RHEA:35047: molybdopterin molybdotransferase

Enzyme classification: EC 2.10.1.1, molybdopterin molybdotransferase
Equation: adenylyl-molybdopterin + molybdate = Mo-molybdopterin + AMP + H(+)
Left side:
- adenylyl-molybdopterin [molybdopterin adenine dinucleotide(3−)]: CHEBI:62727; formula C20H23N10O12P2S2, charge -3; SMILES Nc1nc2c(c(=O)[nH]1)N[C@H]1C(S)=C([S-])[C@@H](COP(=O)([O-])OP(=O)([O-])OC[C@H]3O[C@@H](n4cnc5c(N)ncnc54)[C@H](O)[C@@H]3O)O[C@H]1N2
- molybdate: CHEBI:36264; formula MoO4, charge -2; SMILES O=[Mo](=O)([O-])[O-]
Right side:
- Mo-molybdopterin [Mo(VI)O2(OH)-molybdopterin cofactor(4−)]: CHEBI:71302; formula C10H10MoN5O9PS2, charge -4; SMILES Nc1nc2c(c(=O)[nH]1)N[C@H]1C3=C(S[Mo-](=O)(=O)([O-])S3)[C@@H](COP(=O)([O-])[O-])O[C@H]1N2
- AMP [adenosine 5'-monophosphate(2−)]: CHEBI:456215; formula C10H12N5O7P, charge -2; SMILES Nc1ncnc2c1ncn2[C@@H]1O[C@H](COP(=O)([O-])[O-])[C@@H](O)[C@H]1O
- H(+) [hydron]: CHEBI:15378; formula H, charge 1; SMILES [H+]
Reaction SMILES (left to right): [H][C@@]12NC3=C(N=C(N)NC3=O)N[C@]1([H])O[C@H](COP(=O)([O-])OP(=O)([O-])OC[C@H]1O[C@@H](N3/C=N\C4=C3N=CN=C4N)[C@H](O)[C@@H]1O)C([S-])=C2S.O=[Mo](=O)([O-])[O-]>>[H][C@@]12NC3=C(N=C(N)NC3=O)N[C@]1([H])O[C@H](COP(=O)([O-])[O-])C1=C2S[Mo-](=O)(=O)([O-])S1.NC1=NC=NC2=C1N=CN2[C@@H]1O[C@H](COP(=O)([O-])[O-])[C@@H](O)[C@H]1O.[H+]
Status: approved, chemically balanced.
Gene Ontology function: GO:0061599 molybdopterin molybdotransferase activity
Cross-references: EcoCyc RXN-21563; MetaCyc RXN-21563; KEGG R09735
Comment: Multi-step reaction: RHEA:78687 + RHEA:79031 + RHEA:79035

Enzymes curated in Swiss-Prot (27 proteins, 25 organisms):
- Escherichia coli (strain K12): moeA, Molybdopterin molybdenumtransferase (P12281; experimental; PMID:15632135)
- Rattus norvegicus (Rat): Gphn, Gephyrin (Q03555; physiological direction left-to-right; experimental; PMID:23163752, PMID:9990024)
- Arabidopsis thaliana (Mouse-ear cress): CNX1, Molybdopterin biosynthesis protein CNX1 (Q39054)
- Bacillus subtilis (strain 168): moeA, Molybdopterin molybdenumtransferase (O31703)
- Dictyostelium discoideum (Social amoeba): gphn, Gephyrin (Q54KM0; physiological direction left-to-right; by similarity)
- Drosophila melanogaster (Fruit fly): cin, Molybdenum cofactor synthesis protein cinnamon (P39205)
- Gallus gallus (Chicken): GPHN, Gephyrin (Q9PW38; physiological direction left-to-right; by similarity)
- Haemophilus influenzae (strain ATCC 51907 / DSM 11121 / KW20 / Rd): moeA, Molybdopterin molybdenumtransferase (P45210)
- Homo sapiens (Human): GPHN, Gephyrin (Q9NQX3; physiological direction left-to-right; curator inference; PMID:22040219, PMID:26613940)
- Mus musculus (Mouse): Gphn, Gephyrin (Q8BUV3; physiological direction left-to-right; by similarity)
- Mycobacterium tuberculosis (strain ATCC 25618 / H37Rv): moaE2, Molybdopterin molybdenumtransferase 2 (P9WJQ5); moeA1, Molybdopterin molybdenumtransferase 1 (P9WJQ7)
- Mycobacterium tuberculosis (strain CDC 1551 / Oshkosh): moaE2, Molybdopterin molybdenumtransferase 2 (P9WJQ4); moeA1, Molybdopterin molybdenumtransferase 1 (P9WJQ6)
- Nostoc sp. (strain PCC 7120 / SAG 25.82 / UTEX 2576): moeA, Molybdopterin molybdenumtransferase (Q44243)
- Ogataea parapolymorpha (strain ATCC 26012 / BCRC 20466 / JCM 22074 / NRRL Y-7560 / DL-1) (Yeast) (Hansenula polymorpha): CNX3, Gephyrin (W1QDJ3; physiological direction left-to-right; by similarity)
- Salmonella typhimurium (strain LT2 / SGSC1412 / ATCC 700720): moeA, Molybdopterin molybdenumtransferase (Q56066)
- Staphylococcus aureus (strain COL): moeA, Molybdopterin molybdenumtransferase (Q5HDT4)
- Staphylococcus aureus (strain MRSA252): moeA, Molybdopterin molybdenumtransferase (Q6GEG1)
- Staphylococcus aureus (strain MSSA476): moeA, Molybdopterin molybdenumtransferase (Q6G749)
- Staphylococcus aureus (strain MW2): moeA, Molybdopterin molybdenumtransferase (Q8NVA1)
- Staphylococcus aureus (strain Mu50 / ATCC 700699): moeA, Molybdopterin molybdenumtransferase (P65407)
- Staphylococcus aureus (strain N315): moeA, Molybdopterin molybdenumtransferase (P99139)
- Staphylococcus epidermidis (strain ATCC 12228 / FDA PCI 1200): moeA, Molybdopterin molybdenumtransferase (Q8CNE1)
- Staphylococcus epidermidis (strain ATCC 35984 / DSM 28319 / BCRC 17069 / CCUG 31568 / BM 3577 / RP62A): moeA, Molybdopterin molybdenumtransferase (Q5HLX6)
- Synechococcus elongatus (strain ATCC 33912 / PCC 7942 / FACHB-805) (Anacystis nidulans R2): moeA, Molybdopterin molybdenumtransferase (Q56207)
- Synechocystis sp. (strain ATCC 27184 / PCC 6803 / Kazusa): moeA, Molybdopterin molybdenumtransferase (Q55368)

Literature: PMID:16636046, PMID:15632135, PMID:34183818
